MNXR173131: beta-D-Fructan fructohydrolase

Reaction: D-fructose = Levan + H2O
Not balanced or not checked.
EC numbers: 3.2.1.80 (fructan beta-fructosidase)

The same reaction in each source database:
- ModelSEED rxn15088 (beta-D-Fructan fructohydrolase; R00879): H2O + Levan = D-Fructose
